MNXR159086: Leukoaminochrome Autoxidation

Reaction: H2O2 (MNXM732620) + dopaminechrome (MNXM744408) = O2 (MNXM735438) + leukoaminochrome (MNXM741777)
Mass and charge balanced.
Compounds:
- H2O2 (MNXM732620; chebi:16240), H2O2, charge 0, SMILES [H]OO[H]
- dopaminechrome (MNXM744408; chebi:189002), C8H7NO2, charge 0, SMILES O=C1C=C2CCNC2=CC1=O
- O2 (MNXM735438; chebi:15379), O2, charge 0, SMILES O=O
- leukoaminochrome (MNXM741777; chebi:74683), C8H9NO2, charge 0, SMILES OC1=CC2=C(C=C1O)NCC2

The same reaction in each source database:
- BiGG LACROX (Leukoaminochrome Autoxidation): Hydrogen peroxide + 2,3-Dihydro-1H-Indole-5,6-Dione = O2 O2 + Leukoaminochrome
- VMH LACROX: O2 + leukoaminochrome => Hydrogen peroxide + 2,3-Dihydro-1H-Indole-5,6-Dione
